SLC4A1: pathway-derived functional interactions
Reactome functional interaction network. Organism: Homo sapiens.

SLC4A1 is acted on by [expression control] GATA1, HNF4A, SRF.